Members of one enzyme class:

- nitroalkane oxidase. (1) a primary nitroalkane + O2 + H2O = an aldehyde + nitrite + H2O2 + H(+). (2) a secondary nitroalkane + O2 + H2O = a ketone + nitrite + H2O2 + H(+)
- acetylindoxyl oxidase. N-acetylindoxyl + O2 = N-acetylisatin + H2O
- factor independent urate hydroxylase. urate + O2 + H2O = 5-hydroxyisourate + H2O2
- Transferred entry: 1.7.2.6 (hydroxylamine dehydrogenase) and 1.7.3.6 (hydroxylamine oxidase (cytochrome))
- 3-aci-nitropropanoate oxidase. propionate 3-nitronate + O2 + H2O = 3-oxopropanoate + nitrite + H2O2 + H(+)
- hydroxylamine oxidase (cytochrome). hydroxylamine + O2 = nitrite + H2O + H(+)

These make up enzyme class EC 1.7.3.-: Oxidoreductases > Acting on other nitrogenous compounds as donors > With oxygen as acceptor.
